CMP-3-deoxy-D-manno-octulosonate biosynthesis in Chlamydia caviae (strain ATCC VR-813 / DSM 19441 / 03DC25 / GPIC) (Chlamydophila caviae)

Class: Nucleotide-sugar biosynthesis

Sub-pathway: CMP-3-deoxy-D-manno-octulosonate from 3-deoxy-D-manno-octulosonate and CTP
Step 1 of 1: 3-deoxy-manno-octulosonate cytidylyltransferase, gene kdsB (CCA_00596), UniProt Q822T3, EC 2.7.7.38
  3-deoxy-alpha-D-manno-oct-2-ulosonate + CTP = CMP-3-deoxy-beta-D-manno-octulosonate + diphosphate [RHEA:23448]
  Location: Cytoplasm
  Function: Activates KDO (a required 8-carbon sugar) for incorporation into bacterial lipopolysaccharide in Gram-negative bacteria.
  Evidence for the pathway: by sequence model
